Acitretin
Danio rerio, Comparative Toxicogenomics Database, MeSH D017255

Effects on cell and tissue processes:
- Acitretin inhibits the reaction [triphenyl phosphate results in increased pericardium morphogenesis], in Embryo, Nonmammalian, Pericardium (PMID 29529285)
